Organism: Aspergillus niger (strain ATCC MYA-4892 / CBS 513.88 / FGSC A1513)

Member: Molybdopterin synthase sulfur carrier subunit, gene cnxG, UniProt A2QYG2
  Location: Cytoplasm
  Function: Acts as a sulfur carrier required for molybdopterin biosynthesis. Component of the molybdopterin synthase complex that catalyzes the conversion of precursor Z into molybdopterin by mediating the incorporation of 2 sulfur atoms into precursor Z to generate a dithiolene group. In the complex, serves as sulfur donor by being thiocarboxylated (-COSH) at its C-terminus by uba4. After interaction with MOCS2B, the sulfur is then transferred to precursor Z to form molybdopterin.
  Evidence for the pathway: by sequence model
Member: Molybdopterin synthase catalytic subunit, gene cnxH, UniProt A2QF55, EC 2.8.1.12
  2 [molybdopterin-synthase sulfur-carrier protein]-C-terminal-Gly-aminoethanethioate + cyclic pyranopterin phosphate + H2O = molybdopterin + 2 [molybdopterin-synthase sulfur-carrier protein]-C-terminal Gly-Gly + 2 H(+) [RHEA:26333]
  Location: Cytoplasm
  Evidence for the pathway: by sequence model
Member: Molybdenum cofactor sulfurase, gene hxB, UniProt A2QIK9, EC 2.8.1.9
  Mo-molybdopterin + L-cysteine + AH2 = thio-Mo-molybdopterin + L-alanine + A + H2O [RHEA:42636]
  Cofactors: pyridoxal 5'-phosphate
  Function: Sulfurates the molybdenum cofactor. Sulfation of molybdenum is essential for xanthine dehydrogenase (XDH) and aldehyde oxidase (ADO) enzymes in which molybdenum cofactor is liganded by 1 oxygen and 1 sulfur atom in active form.
  Evidence for the pathway: by similarity
Member: Adenylyltransferase and sulfurtransferase uba4, gene uba4, UniProt A2R3H4, EC 2.7.7.80, 2.8.1.11
  [molybdopterin-synthase sulfur-carrier protein]-C-terminal Gly-Gly + ATP + H(+) = [molybdopterin-synthase sulfur-carrier protein]-C-terminal Gly-Gly-AMP + diphosphate [RHEA:43616]
  [molybdopterin-synthase sulfur-carrier protein]-C-terminal Gly-Gly-AMP + S-sulfanyl-L-cysteinyl-[cysteine desulfurase] + AH2 = [molybdopterin-synthase sulfur-carrier protein]-C-terminal-Gly-aminoethanethioate + L-cysteinyl-[cysteine desulfurase] + A + AMP + 2 H(+) [RHEA:48612]
  Cofactors: Zn(2+)
  Location: Cytoplasm, cytosol
  Function: Plays a central role in 2-thiolation of mcm(5)S(2)U at tRNA wobble positions of cytosolic tRNA(Lys), tRNA(Glu) and tRNA(Gln). Also essential during biosynthesis of the molybdenum cofactor. Acts by mediating the C-terminal thiocarboxylation of sulfur carriers urm1 and mocs2a. Its N-terminus first activates urm1 and mocs2a as acyl-adenylates (-COAMP), then the persulfide sulfur on the catalytic cysteine is transferred to urm1 and mocs2a to form thiocarboxylation (-COSH) of their C-terminus. The reaction probably involves hydrogen sulfide that is generated from the persulfide intermediate and that acts as a nucleophile towards urm1 and mocs2a. Subsequently, a transient disulfide bond is formed. Does not use thiosulfate as sulfur donor; nfs1 probably acting as a sulfur donor for thiocarboxylation reactions (By similarity).
  Evidence for the pathway: by sequence model

Pathway: molybdopterin biosynthesis (cofactor biosynthesis) in Aspergillus niger (strain ATCC MYA-4892 / CBS 513.88 / FGSC A1513).
